TRNA-queuosine biosynthesis in Cupriavidus pinatubonensis (strain JMP 134 / LMG 1197) (Cupriavidus necator (strain JMP 134))

Class: tRNA modification

Member: S-adenosylmethionine:tRNA ribosyltransferase-isomerase, gene queA (Reut_A2807), UniProt Q46XG5, EC 2.4.99.17
  7-aminomethyl-7-carbaguanosine(34) in tRNA + S-adenosyl-L-methionine = epoxyqueuosine(34) in tRNA + adenine + L-methionine + 2 H(+) [RHEA:32155]
  Location: Cytoplasm
  Function: Transfers and isomerizes the ribose moiety from AdoMet to the 7-aminomethyl group of 7-deazaguanine (preQ1-tRNA) to give epoxyqueuosine (oQ-tRNA).
  Evidence for the pathway: by sequence model
Member: NADPH-dependent 7-cyano-7-deazaguanine reductase, gene queF (Reut_A0412), UniProt Q475Y9, EC 1.7.1.13
  7-aminomethyl-7-carbaguanine + 2 NADP(+) = 7-cyano-7-carbaguanine + 2 NADPH + 3 H(+) [RHEA:13409]
  Location: Cytoplasm
  Evidence for the pathway: by sequence model
Member: Queuine tRNA-ribosyltransferase, gene tgt (Reut_A2808), UniProt Q46XG4, EC 2.4.2.29
  7-aminomethyl-7-carbaguanine + guanosine(34) in tRNA = 7-aminomethyl-7-carbaguanosine(34) in tRNA + guanine [RHEA:24104]
  Cofactors: Zn(2+)
  Evidence for the pathway: by sequence model
